EC 3.2.1.81: beta-agarase (BRENDA) (part 3 of 4)
Reaction: Hydrolysis of (1->4)-beta-D-galactosidic linkages in agarose, giving the tetramer as the predominant product

Protein in Microbulbifer sp. BN3: studied in [Li 2018]
Natural substrates and products in Microbulbifer sp. BN3: agar + H2O -> neoagarobiose + neoagarotetraose + neoagarohexaose [Li 2018]
Substrates and products in Microbulbifer sp. BN3: agarose + H2O -> neoagarobiose + neoagarotetraose [Li 2018]; Gracilaria lemaneiformis + H2O -> neoagarobiose + neoagarotetraose [Li 2018]
Metals and ions in Microbulbifer sp. BN3: K+ (115% activity at 2 mM) [Li 2018]; Mg2+ (107% activity at 2 mM) [Li 2018]; Na+ (112% activity at 2 mM) [Li 2018]
Inhibitors (-) in Microbulbifer sp. BN3: Ca2+ (89% residual activity at 2 mM) [Li 2018]; EDTA (92% residual activity at 2 mM) [Li 2018]; Fe2+ (77% residual activity at 2 mM) [Li 2018]; Mn2+ (70% residual activity at 2 mM) [Li 2018]; SDS (91% residual activity at 2 mM) [Li 2018]; Zn2+ (81% residual activity at 2 mM) [Li 2018]
Specific activity in Microbulbifer sp. BN3: 1237 µmol/min/mg (crude enzyme, at pH 6.0 and 50°C) [Li 2018]; 6447 µmol/min/mg (5.21fold purified enzyme, at pH 6.0 and 50°C) [Li 2018]
Subunits in Microbulbifer sp. BN3: x * 34000, SDS-PAGE [Li 2018]; x * 34300, calculated from amino acid sequence [Li 2018]
pH optimum in Microbulbifer sp. BN3: 6 [Li 2018]
pH range in Microbulbifer sp. BN3: 4-8 (within the range of pH 4.0 to 8.0, the enzyme shows over 60% activity) [Li 2018]
Temperature optimum in Microbulbifer sp. BN3: 50 °C [Li 2018]
Temperature range in Microbulbifer sp. BN3: 40-70 °C (at 60 °C, the enzyme activity is 75% of the maximum activity, and enzyme activity declines sharply at 70°C) [Li 2018]
pI in Microbulbifer sp. BN3: 5 (calculated from amino acid sequence) [Li 2018]
pH stability in Microbulbifer sp. BN3: 4-9 (the enzyme is stable between pH 4.0-9.0 for 1 h. The enzyme retains over 70% activity after 30 min incubation at pH 6.0 and 50°C) [Li 2018]
Thermal stability in Microbulbifer sp. BN3: 30-60 °C (the enzyme is very stable after incubation for 30 min at 30-50°C, at 60°C 40% of the maximum enzyme activity is remaining) [Li 2018]
Cloning in Microbulbifer sp. BN3: expressed in Pichia pastoris [Li 2018]
Purification in Microbulbifer sp. BN3: ammonium sulfate precipitation and HiTrap DEAE column chromatography [Li 2018]
Names used in Microbulbifer sp. BN3: N3-1 protein [Li 2018]

Protein in Pseudoalteromonas sp. AG4: D7NPL0 [Oh 2010]
Substrates and products in Pseudoalteromonas sp. AG4: agar + H2O -> neoagarobiose + neoagarotetraose + neoagarohexaose [Oh 2010]; agarose + H2O -> neoagarotetraose [Oh 2010]; recombinant AgrP does not hydrolyze neoagarotetraose [Oh 2010]; neoagarohexaose + H2O -> neoagarobiose + neoagarotetraose [Oh 2010]
Metals and ions in Pseudoalteromonas sp. AG4: Ca2+ (2 mM stimulates agarase activity by 5%) [Oh 2010]; Fe2+ (2 mM stimulates agarase activity by 20%) [Oh 2010]; K+ (2 mM stimulates agarase activity by 5%) [Oh 2010]; Mg2+ (2 mM stimulates agarase activity by 5%) [Oh 2010]; Na+ (2 mM stimulates agarase activity by 5%) [Oh 2010]
Inhibitors (-) in Pseudoalteromonas sp. AG4: Cu2+ (complete inhibition at 2 mM) [Oh 2010]; EDTA (2 mM inhibits the activity by 90%) [Oh 2010]; Mn2+ (2 mM inhibits the activity by 40%) [Oh 2010]; Zn2+ (2 mM inhibits the activity by 80%) [Oh 2010]
Specific activity in Pseudoalteromonas sp. AG4: 204.4 µmol/min/mg (using agar as substrate, in pH 5.5 acetate buffer, at 45°C) [Oh 2010]; 207.5 µmol/min/mg (using agarose as substrate, in pH 5.5 acetate buffer, at 45°C) [Oh 2010]
Molecular weight in Pseudoalteromonas sp. AG4: 33000 Da (subunit, calculated from amino acid sequence) [Oh 2010]; 72500 Da (maltose binding protein-fused enzyme, SDS-PAGE) [Oh 2010]
pH optimum in Pseudoalteromonas sp. AG4: 5.5 [Oh 2010]
pH range in Pseudoalteromonas sp. AG4: 4.5-7.5 (the enzyme retains its activity up to 60% at pH 4.5-7.5) [Oh 2010]
Temperature optimum in Pseudoalteromonas sp. AG4: 55 °C [Oh 2010]
pI in Pseudoalteromonas sp. AG4: 5.9 (calculated from amino acid sequence) [Oh 2010]
pH stability in Pseudoalteromonas sp. AG4: 4.5-8 [Oh 2010]
Thermal stability in Pseudoalteromonas sp. AG4: 55 °C (the enzyme is stable below 55°C for 1 h) [Oh 2010]
Purification in Pseudoalteromonas sp. AG4: using the pMAL protein fusion and purification system [Oh 2010]
Names used in Pseudoalteromonas sp. AG4: AgaP [Oh 2010]

Protein in Pseudoalteromonas sp. NJ21: studied in [Li 2015]
Natural substrates and products in Pseudoalteromonas sp. NJ21: agar + H2O -> neoagarobiose + ? [Li 2015]
Metals and ions in Pseudoalteromonas sp. NJ21: K+ (about 150% activity at 2 mM) [Li 2015]; Mg2+ (about 120% activity at 2 mM) [Li 2015]; Mn2+ (about 125% activity at 2 mM) [Li 2015]
Inhibitors (-) in Pseudoalteromonas sp. NJ21: Ca2+ (about 90% residual activity at 2 mM) [Li 2015]; Cd2+ (about 85% residual activity at 2 mM) [Li 2015]; Cu2+ (complete inhibition at 2 mM) [Li 2015]; EDTA (about 20% residual activity at 2 mM) [Li 2015]; Fe2+ (about 70% residual activity at 2 mM) [Li 2015]; not inhibited by Cu2+ and Co2+ [Li 2015]
Specific activity in Pseudoalteromonas sp. NJ21: 373.62 µmol/min/mg (47.78fold purified enzyme, at pH 8.0 and 40°C) [Li 2015]
Localisation in Pseudoalteromonas sp. NJ21: extracellular [Li 2015]
Subunits in Pseudoalteromonas sp. NJ21: x * 80000, SDS-PAGE [Li 2015]
pH optimum in Pseudoalteromonas sp. NJ21: 8 [Li 2015]
Temperature optimum in Pseudoalteromonas sp. NJ21: 30 °C [Li 2015]
Temperature range in Pseudoalteromonas sp. NJ21: 10-40 °C (the enzyme maintains 85% of the maximum activity at 10°C, the enzyme activity drops at temperatures higher than 40°C) [Li 2015]
pH stability in Pseudoalteromonas sp. NJ21: 6.5-8.5 (the enzyme is stable (more than 70% relative activity) in buffers with a pH range of 6.5-8.5) [Li 2015]
Thermal stability in Pseudoalteromonas sp. NJ21: 10-50 °C (up to 80% thermostability of the enzyme is retained at 10°C and 30°C for 180 min. However, when the temperature is increased to 50°C for 30 min, the enzyme relative activity is decreased to 10-20%. The enzyme is fairly stable (almost 70% relative activity) at 40°C for 30 min) [Li 2015]
Purification in Pseudoalteromonas sp. NJ21: ammonium sulfate precipitation, Q-Sepharose column chromatography, and Sephacryl S-200 gel filtration [Li 2015]
Names used in Pseudoalteromonas sp. NJ21: Aga21 [Li 2015]

Protein in Cytophaga sp.: studied in [Malmqvist 1978, Duckworth 1969a, Duckworth 1969b, Duckworth 1969c, Turvey 1967, Fu 2010]
Natural substrates and products in Cytophaga sp.: agarose + H2O => neoagarotetraose [Malmqvist 1978, Duckworth 1969a, Duckworth 1969b, Duckworth 1969c, Turvey 1967]
Substrates and products in Cytophaga sp.: neoagarooctaose + H2O => neoagarohexaose + neoagarobiose [Malmqvist 1978]; neoagarohexaitol + H2O => ? [Duckworth 1969a]; neoagarohexaose + H2O => neoagarobiose + neoagarotetraose [Duckworth 1969a]; porphyran + H2O => neoagaro-oligosaccharides (product: methylated, sulfated or unsubstituted) [Duckworth 1969a, Duckworth 1969b, Duckworth 1969c, Turvey 1967]; alkali treated porphyran + H2O => ? [Duckworth 1969b]; alkali treated porphyran + H2O -> ? [Duckworth 1969c]; agarose + H2O -> ? [Fu 2010]
Inhibitors (-) in Cytophaga sp.: L-galactose 6-sulfate [Duckworth 1969c]
Localisation in Cytophaga sp.: extracellular [Fu 2010]
pH optimum in Cytophaga sp.: 7.2 (porphyran) [Duckworth 1969c]; 5.2 (porphyran as substrate) [Turvey 1967]; 6.8 (porphyran as substrate) [Turvey 1967]; 7.4 (porphyran as substrate) [Turvey 1967]; 7.2 [Fu 2010]
pH range in Cytophaga sp.: 5.5-8 [Duckworth 1969c]
Temperature optimum in Cytophaga sp.: 40-41 °C [Duckworth 1969c]; 34 °C (porphyran as substrate) [Turvey 1967]; 40 °C [Fu 2010]

Protein in Bacillus sp. (in: Bacteria): MK03 [Suzuki 2003]
Substrates and products in Bacillus sp. (in: Bacteria): agarose + H2O -> neoagarotetraose + ? (product: main product) [Suzuki 2003]; neoagarohexaose + H2O -> neoagarotetraose + neoagarobiose [Suzuki 2003]
Inhibitors (-) in Bacillus sp. (in: Bacteria): CuCl2 (2 mM, 76% inhibition) [Suzuki 2003]; FeCl2 (2 mM, 99% inhibition) [Suzuki 2003]; HgCl2 (2 mM, 100% inhibition) [Suzuki 2003]; not inhibitory: p-chloromercuribenzoate, EDTA [Suzuki 2003]; PbCl2 (2 mM, 98% inhibition) [Suzuki 2003]; sodium dodecylsulfate (2 mM, 100% inhibition) [Suzuki 2003]; ZnCl2 (2 mM, 96% inhibition) [Suzuki 2003]
Specific activity in Bacillus sp. (in: Bacteria): 14.2 µmol/min/mg (pH 7.0, 40°C) [Suzuki 2003]
Localisation in Bacillus sp. (in: Bacteria): extracellular [Suzuki 2003]
Subunits in Bacillus sp. (in: Bacteria): monomer (1 * 92000, SDS-PAGE) [Suzuki 2003]; N-terminal amino acid sequence [Suzuki 2003]
Molecular weight in Bacillus sp. (in: Bacteria): 92000 Da (1 * 92000, SDS-PAGE) [Suzuki 2003]; 113000 Da (gel filtration) [Suzuki 2003]
pH optimum in Bacillus sp. (in: Bacteria): 7.6 [Suzuki 2003]
Temperature optimum in Bacillus sp. (in: Bacteria): 40 °C [Suzuki 2003]
pH stability in Bacillus sp. (in: Bacteria): 7.1-8.2 [Suzuki 2003]
Thermal stability in Bacillus sp. (in: Bacteria): 35 °C (stable up to) [Suzuki 2003]

Protein in Agarivorans sp. LQ48: agaA (C9WIW7) [Long 2010]
Substrates and products in Agarivorans sp. LQ48: agarose + H2O -> neoagarotetraose + neoagarohexaose (the recombinant enzyme hydrolyzes the beta-1,4-glycosidic linkages of agarose, yielding neoagarotetraose and neoagarohexaose as the main products) [Long 2010]; when neoagarotetraose and neoagarohexaose are used as substrates for AgaA, no hydrolysis products are detected [Long 2010]
Metals and ions in Agarivorans sp. LQ48: Mn2+ (low concentration of Mn2+ have a slight positive effect on the AgaA activity (116% relative activity at 1 mM)) [Long 2010]; no significant activation or inhibition of AgaA is observed by Na+, K+, Ca2+, Fe3+, and urea [Long 2010]
Activators (+) in Agarivorans sp. LQ48: beta-mercaptoethanol (beta-mercaptoethanol even at a low concentration of 10 mM increases the activity of AgaA by 23%) [Long 2010]; dithiothreitol (dithiothreitol even at a low concentration of 10 mM increases the activity of AgaA by 21%) [Long 2010]
Inhibitors (-) in Agarivorans sp. LQ48: 5,5'-dithiobis-(2-nitrobenzoic acid) (53% residual activity at 10 mM) [Long 2010]; Cu2+ (69% residual activity at 10 mM) [Long 2010]; EDTA (69% residual activity at 10 mM) [Long 2010]; Mg2+ (65% residual activity at 10 mM) [Long 2010]; SDS (71% residual activity at 10 mM) [Long 2010]
Molecular weight in Agarivorans sp. LQ48: 47200 Da (SDS-PAGE) [Long 2010]; 51200 Da (calculated from amino acid sequence) [Long 2010]
pH optimum in Agarivorans sp. LQ48: 7 [Long 2010]
Temperature optimum in Agarivorans sp. LQ48: 40 °C [Long 2010]
pH stability in Agarivorans sp. LQ48: 3-11 (AgaA still retains more than 95% activity after incubation at pH 3.0-11.0 for 1 h) [Long 2010]
Cloning in Agarivorans sp. LQ48: expressed in Escherichia coli BL21(DE3) cells [Long 2010]
Purification in Agarivorans sp. LQ48: Ni-NTA column chromatography [Long 2010]
Names used in Agarivorans sp. LQ48: AgaA [Long 2010]

Protein in Flavobacterium flevense: studied in [Fukasawa 1987, Van der Meulen 1975, Fu 2010]
Natural substrates and products in Flavobacterium flevense: agarose + H2O => neoagarotetraose [Fukasawa 1987, Van der Meulen 1975]
Substrates and products in Flavobacterium flevense: agaropectin + H2O => ? [Van der Meulen 1975]; polysaccharides with neoagarobiose units + H2O => neoagarobiose + neoagarotetraose [Van der Meulen 1975]; agarose + H2O -> neoagarotetraose + neoagarobiose [Fu 2010]
Localisation in Flavobacterium flevense: extracellular [Fu 2010]
Molecular weight in Flavobacterium flevense: 26000 Da [Fukasawa 1987, Fu 2010]; 26500 Da (gel filtration) [Van der Meulen 1975]
pH optimum in Flavobacterium flevense: 6.3 [Van der Meulen 1975, Fu 2010]
pH range in Flavobacterium flevense: 6-9 [Van der Meulen 1975]
Temperature optimum in Flavobacterium flevense: 30 °C (neoagarohexaose) [Van der Meulen 1975]; 35 °C (in assays with agar as substrate, to avoid gelling) [Van der Meulen 1975]; 35 °C [Fu 2010]
pH stability in Flavobacterium flevense: 6-9 (beyond this values the enzyme is rather unstable) [Van der Meulen 1975]; 6-9 [Fu 2010]
Thermal stability in Flavobacterium flevense: 40 °C (loss in activity 5%) [Van der Meulen 1975]; 47.5 °C (loss in activity 53%) [Van der Meulen 1975]; 40 °C (stable up to 40°C) [Fu 2010]
Storage in Flavobacterium flevense: -20°C, more than 2 years [Van der Meulen 1975]

Protein in Pseudoalteromonas atlantica: studied in [Belas 1988, Fukasawa 1987, Morrice 1983a, Morrice 1983b, Ha 1997, Sugano 1993, Kazlowski 2008]
Natural substrates and products in Pseudoalteromonas atlantica: agarose + H2O => neoagarotetraose [Belas 1988, Fukasawa 1987, Morrice 1983a, Morrice 1983b, Ha 1997, Sugano 1993]
Substrates and products in Pseudoalteromonas atlantica: neoagarooctaose + H2O => neoagarotetraose [Belas 1988]; porphyran + H2O => neoagaro-oligosaccharides (product: methylated, sulfated or unsubstituted) [Morrice 1983a]; neoagaro-oligosaccharides + H2O -> ? (from N2 to N22, reaction yield for neoagaro-oligosaccharides is 52.7% by 4 U/mg beta-agarase) [Kazlowski 2008]
Localisation in Pseudoalteromonas atlantica: extracellular [Belas 1988]
Molecular weight in Pseudoalteromonas atlantica: 32000 Da [Fukasawa 1987, Sugano 1993]; 32000 Da (SDS-PAGE) [Morrice 1983b]; 55000 Da [Ha 1997]
pH optimum in Pseudoalteromonas atlantica: 6-7 [Morrice 1983b]; 7 [Sugano 1993]
Temperature optimum in Pseudoalteromonas atlantica: 30 °C [Morrice 1983b, Sugano 1993]; 40 °C (a higher rate of reaction for 1 h) [Morrice 1983b]
Storage in Pseudoalteromonas atlantica: 20°C, two months [Morrice 1983b]
Cloning in Pseudoalteromonas atlantica: expression in Escherichia coli [Belas 1988, Ha 1997]
Application in Pseudoalteromonas atlantica: industry (approaches for the preparation of a series of neoagaro-oligosaccharides by beta-agarase digestion. This system may be applicable in the production of oligosaccharides by beta-agarase digestion from natural sources such as algae) [Kazlowski 2008]
Names used in Pseudoalteromonas atlantica: agarase [Kazlowski 2008]

Protein in Pseudomonas-like bacterium: studied in [Malmqvist 1978]
Natural substrates and products in Pseudomonas-like bacterium: agarose + H2O => neoagarotetraose [Malmqvist 1978]
Substrates and products in Pseudomonas-like bacterium: neoagarooctaose + H2O => neoagarotetraose (product: beta-agarose IIb) [Malmqvist 1978]; neoagarooctaose + H2O => neoagarohexaose + neoagarobiose (product: beta-agarase I) [Malmqvist 1978]
Post-translational modification in Pseudomonas-like bacterium: glycoprotein (galactose, N-acetylglucosamine and glucosamine) [Malmqvist 1978]
Subunits in Pseudomonas-like bacterium: dimer (alpha2, 2 * 14000, agarase I) [Malmqvist 1978]
Molecular weight in Pseudomonas-like bacterium: 14000 Da (alpha2, 2 * 14000, agarase I) [Malmqvist 1978]; 61000 Da (gel filtration, beta-agarase IIb) [Malmqvist 1978]; 63600 Da (analytical ultracentrifugation, beta-agarase IIb) [Malmqvist 1978]; 64000 Da (SDS-PAGE, beta-agarase IIb) [Malmqvist 1978]; 127000 Da (gel filtration, beta-agarase I) [Malmqvist 1978]; 140000 Da (SDS-PAGE, beta-agarase I) [Malmqvist 1978]; 210000 Da (analytical ultracentrifugation, beta-agarase I) [Malmqvist 1978]
pH optimum in Pseudomonas-like bacterium: 6.7 (beta-agarase I and IIb) [Malmqvist 1978]
Temperature optimum in Pseudomonas-like bacterium: 38 °C (beta-agarase I) [Malmqvist 1978]; 43 °C (beta-agarase IIb) [Malmqvist 1978]
Storage in Pseudomonas-like bacterium: -20°C, at least 6 months [Malmqvist 1978]

Protein in Agarivorans sp. HZ105: studied in [Hu 2009]
Substrates and products in Agarivorans sp. HZ105: agar + H2O -> ? [Hu 2009]
Metals and ions in Agarivorans sp. HZ105: NaCl (is required for activity, good production of agarase at NaCl concentration range from 1.5-3%. Maximum agarase production at 2.5% NaCl concentration) [Hu 2009]
Inhibitors (-) in Agarivorans sp. HZ105: NaCl (no agarase activity at a 6% NaCl concentration) [Hu 2009]
Specific activity in Agarivorans sp. HZ105: 4.13 µmol/min/mg (concentrated agarase solution) [Hu 2009]; 57.45 µmol/min/mg (agarase Hz-c, 13.9fold purified) [Hu 2009]; 76.8 µmol/min/mg (agarase Hz-b, 18.6fold purified) [Hu 2009]
Subunits in Agarivorans sp. HZ105: monomer (presence of three extracellular agarases (HZ-a, HZ-b and HZ-c), 1 * 58000, SDS-PAGE of HZ-b, 1 * 54000, SDS-PAGE of HZ-b) [Hu 2009]
Molecular weight in Agarivorans sp. HZ105: 54000 Da (presence of three extracellular agarases (HZ-a, HZ-b and HZ-c), 1 * 58000, SDS-PAGE of HZ-b, 1 * 54000, SDS-PAGE of HZ-b) [Hu 2009]; 58000 Da (presence of three extracellular agarases (HZ-a, HZ-b and HZ-c), 1 * 58000, SDS-PAGE of HZ-b, 1 * 54000, SDS-PAGE of HZ-b) [Hu 2009]
pH optimum in Agarivorans sp. HZ105: 8 [Hu 2009]
pH range in Agarivorans sp. HZ105: 6-10 [Hu 2009]
Storage in Agarivorans sp. HZ105: 25°C, 2 days [Hu 2009]
Purification in Agarivorans sp. HZ105: to homogeneity directly from the native-PAGE without stained by Coomassie brilliant blue, agarase Hz-b 18.6fold purified and agarase Hz-c 13.9fold purified [Hu 2009]
Application in Agarivorans sp. HZ105: industry (strain HZ105 may be useful to produce stable agarases) [Hu 2009]
Names used in Agarivorans sp. HZ105: AgaA [Hu 2009]; agarase [Hu 2009]

Protein in Halococcus sp.: studied in [Minegishi 2013]
Natural substrates and products in Halococcus sp.: agar + H2O -> neoagarobiose + neoagarotetraose + neoagarohexaose (the enzyme degrades agarose into neoagarooligosaccharides. The neoagarooligosaccharides have various special biological activities, such as inhibition of bacterial growth, slowing down of starch degradation thereby reducing the calorific value of food, and providing anticancer, antivirus, and anti-oxidation activities) [Minegishi 2013]
Substrates and products in Halococcus sp.: agar + H2O -> neoagarobiose + neoagarotetraose + neoagarohexaose (the enzyme releases degradation products in the order of neoagarohexose, neoagarotetraose and small quantity of neoagarobiose) [Minegishi 2013]
Metals and ions in Halococcus sp.: KCl (no activity in the presence of 00.3 M salt. The enzyme shows a salt requirement for activity, being active from 0.3 M NaCl, with maximal activity at 3.5 M NaCl. KCl supports similar activities as NaCl up to 3.5 M, and LiCl up to 2.5 M. The monovalent salts can not be substituted by 3.5 M divalent cations, CaCl2 or MgCl2) [Minegishi 2013]; LiCl (no activity in the presence of 00.3 M salt. The enzyme shows a salt requirement for activity, being active from 0.3 M NaCl, with maximal activity at 3.5 M NaCl. KCl supports similar activities as NaCl up to 3.5 M, and LiCl up to 2.5 M. The monovalent salts can not be substituted by 3.5 M divalent cations, CaCl2 or MgCl2) [Minegishi 2013]; NaCl (no activity in the presence of 0-0.3 M salt. The enzyme shows a salt requirement for activity, being active from 0.3 M NaCl, with maximal activity at 3.5 M NaCl. KCl supports similar activities as NaCl up to 3.5 M, and LiCl up to 2.5 M. The monovalent salts can not be substituted by 3.5 M divalent cations, CaCl2 or MgCl2) [Minegishi 2013]
Subunits in Halococcus sp.: monomer (1 * 55000, SDS-PAGE) [Minegishi 2013]
Molecular weight in Halococcus sp.: 55000 Da (1 * 55000, SDS-PAGE) [Minegishi 2013]; 56000 Da (gel filtration) [Minegishi 2013]
pH optimum in Halococcus sp.: 6 [Minegishi 2013]
pH range in Halococcus sp.: 5-8 (pH 5.0: about 35% of maximal activity, about 40% of maximal activity) [Minegishi 2013]
Temperature optimum in Halococcus sp.: 70 °C [Minegishi 2013]
Temperature range in Halococcus sp.: 45-85 °C (45°C: about 50% of maximal activity, 85°C: about 55% of maximal activity) [Minegishi 2013]
Thermal stability in Halococcus sp.: 65-80 °C (the enzyme retains approximately 90% of the initial activity after incubation for 1 h at 65-80°C) [Minegishi 2013]; 95 °C (the enzyme retains 50% activity after 1 h at 95°C) [Minegishi 2013]; 100 °C (in the presence of 10 mM CaCl2, approximately 17% remaining activity is detected after 30 min) [Minegishi 2013]
Stability in Halococcus sp.: salt requirement for stability [Minegishi 2013]

Protein in Pseudoalteromonas sp.: agaA (Q8GB62) [Li 2007]; studied in [Ren 2010, Oh 2011]
Substrates and products in Pseudoalteromonas sp.: agarose + H2O -> neoagarotetraose + neoagarohexaose (product: 47% neoagarotetraose and 45% neoagarotetraose) [Li 2007]; agarose + H2O -> neoagarooctaose + neoagarodecaose (AgaB hydrolyzes the glycosylic bond with inversion of anomeric configuration) [Ren 2010]; agar + H2O -> ? (100% activity, the viscosity of the inoculated agar medium decreases by more than 60% after 20 h cultivation) [Oh 2011]; agarose + H2O -> ? (157% activity compared to agar) [Oh 2011]; the agarase can saccharify Gelidium amansii directly, with an efficiency about half that compared with agar saccharification (47% activity compared to agar) [Oh 2011]
pH optimum in Pseudoalteromonas sp.: 7 [Oh 2011]
Temperature optimum in Pseudoalteromonas sp.: 35 °C [Oh 2011]
Stability in Pseudoalteromonas sp.: maintains more than half of its maximum activity at an NaCl concentration of 4 M [Oh 2011]; the agarase shows almost the same activity in both the 0 mM and 1000 mM NaCl solutions, and even [Oh 2011]
Crystal structure in Pseudoalteromonas sp.: sitting drop vapor diffusion method, using 0.1 M HEPES pH 7.0, 30% PEG 4000, 0.1 M ammonium sulfate and 15% glycerol [Ren 2010]
Cloning in Pseudoalteromonas sp.: expressed in Escherichia coli BL21(DE3) cells [Ren 2010]
Purification in Pseudoalteromonas sp.: nickel-affinity column chromatography, HiTrap DEAE column chromatography, and Superdex 200 gel filtration [Ren 2010]
Application in Pseudoalteromonas sp.: synthesis (use of enzyme for preparation of neoagarohexaose and neoagarotetraose and separation of neoagaro-oligosaccharides by consecutive column chromatography) [Li 2007]
Names used in Pseudoalteromonas sp.: AgaB [Ren 2010]

Protein in Escherichia coli: studied in [Zhang 2007b]
Natural substrates and products in Escherichia coli: agarose + H2O -> neoagarooctaose + neoagarodecaose (product: major products) [Zhang 2007b]
Metals and ions in Escherichia coli: Ba2+ (slightly increases the enzyme activity) [Zhang 2007b]; Ca2+ (slightly increases the enzyme activity) [Zhang 2007b]
Inhibitors (-) in Escherichia coli: Cu2+ [Zhang 2007b]; EDTA [Zhang 2007b]; Mn2+ [Zhang 2007b]
pH optimum in Escherichia coli: 6 [Zhang 2007b]
Temperature optimum in Escherichia coli: 40 °C [Zhang 2007b]
pH stability in Escherichia coli: 5.7-10.6 (the refolded enzyme is very stable when pH changed from 5.7 to 10.6) [Zhang 2007b]
Cloning in Escherichia coli: expressed in Escherichia coli BL21(DE3) cells [Zhang 2007b]
Purification in Escherichia coli: Ni2+-Sepharose column chromatography [Zhang 2007b]
Renaturation in Escherichia coli: using 1 M urea, 500 mM L-arginine, 10% (w/v) glycerol and 20 mM sodium phosphate (pH 7.0), at 4°C [Zhang 2007b]
Names used in Escherichia coli: AgaB [Zhang 2007b]; agarase [Zhang 2007b]

Protein in Microbulbifer thermotolerans: agaA (Q6F4N4) [Fu 2010]
Substrates and products in Microbulbifer thermotolerans: agarose + H2O -> neoagarotetraose [Fu 2010]
Localisation in Microbulbifer thermotolerans: extracellular [Fu 2010]
Molecular weight in Microbulbifer thermotolerans: 48000 Da (recombinant enzyme) [Fu 2010]; 49000 Da (recombinant enzyme) [Fu 2010]
pH optimum in Microbulbifer thermotolerans: 7 [Fu 2010]
Temperature optimum in Microbulbifer thermotolerans: 50 °C [Fu 2010]; 55 °C [Fu 2010]
pH stability in Microbulbifer thermotolerans: 5-8 [Fu 2010]; 6-9 [Fu 2010]
Thermal stability in Microbulbifer thermotolerans: 50 °C (stable up to 50°C) [Fu 2010]; 60 °C (stable up to 60°C) [Fu 2010]
Cloning in Microbulbifer thermotolerans: expressed in Bacillus subtilis [Fu 2010]

Protein in Flammeovirga yaeyamensis: agaYT (G0ZDR5) [Yang 2011]
Substrates and products in Flammeovirga yaeyamensis: agarose + H2O -> neoagarobiose + neoagarotetraose (product: main hydrolytic products) [Yang 2011]
Subunits in Flammeovirga yaeyamensis: homodimer (2 * 50000, SDS-PAGE) [Yang 2011]; homodimer (2 * 57400, calculated from amino acid sequence) [Yang 2011]
Molecular weight in Flammeovirga yaeyamensis: 50000 Da (2 * 50000, SDS-PAGE) [Yang 2011]; 57400 Da (2 * 57400, calculated from amino acid sequence) [Yang 2011]; 100000 Da (gel filtration) [Yang 2011]
pH optimum in Flammeovirga yaeyamensis: 8 [Yang 2011]
Temperature optimum in Flammeovirga yaeyamensis: 40 °C [Yang 2011]
Cloning in Flammeovirga yaeyamensis: expressed in Escherichia coli BL21(DE3) cells [Yang 2011]
Purification in Flammeovirga yaeyamensis: His-trap HP Ni2+ column chromatography and Sephacryl S-200 gel filtration [Yang 2011]
Names used in Flammeovirga yaeyamensis: AgaYT [Yang 2011]; endo-type beta-agarase [Yang 2011]

Protein in Acinetobacter sp.: enzyme is inducible by agar and not repressed by other simple sugars. NaCl is not required for growth or production of agarase. Enzyme belongs to group III beta-agarase family [Lakshmikanth 2006]
Natural substrates and products in Acinetobacter sp.: agarose + H2O -> neoagarohexaose + neoagarotetraose + neoagarobiose (an endo type glycosidase, which specifically cleaves beta-1,4 linkages found in agarose; product: neoagarobiose is the final hydrolysis product) [Lakshmikanth 2006]
Substrates and products in Acinetobacter sp.: agarose + H2O -> neoagarobiose [Lakshmikanth 2006]; no substrate: kappa-carrageenan, alginate, cellulose, carboxymethyl cellulose [Lakshmikanth 2006]; alpha-1,3-glycosidase activity is not detected [Lakshmikanth 2006]
Expression in Acinetobacter sp.: up-regulated (the enzyme is inducible by agar) [Lakshmikanth 2006]
Localisation in Acinetobacter sp.: extracellular [Lakshmikanth 2006]
Subunits in Acinetobacter sp.: monomer (1 * 100000, SDS-PAGE) [Lakshmikanth 2006]
Molecular weight in Acinetobacter sp.: 100000 Da (PAGE) [Lakshmikanth 2006]
Purification in Acinetobacter sp.: ammonium sulfate precipitation [Lakshmikanth 2006]
Names used in Acinetobacter sp.: agarase [Lakshmikanth 2006]; LSL-1 [Lakshmikanth 2006]

Protein in Vibrio sp. PO-303: agaA (A5A6R7) [Fu 2010]
Substrates and products in Vibrio sp. PO-303: agarose + H2O -> neoagarotetraose + neoagarohexaose [Fu 2010]
Localisation in Vibrio sp. PO-303: extracellular [Fu 2010]
Molecular weight in Vibrio sp. PO-303: 51000 Da (recombinant enzyme) [Fu 2010]; 87500 Da (native enzyme) [Fu 2010]
pH optimum in Vibrio sp. PO-303: 6.5-7.5 (native enzyme) [Fu 2010]; 7.5 (recombinant enzyme) [Fu 2010]
Temperature optimum in Vibrio sp. PO-303: 38-55 °C (native enzyme) [Fu 2010]; 40 °C (recombinant enzyme) [Fu 2010]
pH stability in Vibrio sp. PO-303: 4-8 [Fu 2010]
Thermal stability in Vibrio sp. PO-303: 45 °C (stable up to 45°C) [Fu 2010]
Cloning in Vibrio sp. PO-303: expressed in Escherichia coli BL21 cells [Fu 2010]

References:
[Belas 1988] Belas, R.; Bartlett, D.; Silverman, M. Cloning and gene replacement mutagenesis of a Pseudomonas atlantica agarase gene (1988), Appl. Environ. Microbiol., 54, 30-37.
[Fukasawa 1987] Fukasawa, S.; Kobayashi, H. Properties of the agarase from a luminous bacterium, Vibrio harveyi (1987), Agric. Biol. Chem., 51, 269-270.
[Morrice 1983a] Morrice, L.M.; McLean, M.W.; Long, W.F.; Williamson, F.B. beta-Agarases I and II from Pseudomonas atlantica, substrate specificities (1983), Eur. J. Biochem., 137, 149-154.
[Morrice 1983b] Morrice, L.M.; McLean, M.W.; Long, W.F.; Williamson, F.B. beta-Agarases I and II from Pseudomonas atlantica, purifications and some properties (1983), Eur. J. Biochem., 135, 553-558.
[Malmqvist 1978] Malmqvist, M. Purification and characterization of two different agarose-degrading enzymes (1978), Biochim. Biophys. Acta, 537, 31-43.
[Van der Meulen 1975] Van der Meulen, H.J.; Harder, W. Production and characterization of the agarase of Cytophaga flevensis (1975), Antonie van Leeuwenhoek, 41, 431-447.
[Duckworth 1969a] Duckworth, M.; Turvey, J.R. The specificity of an agarase from a Cytophaga species (1969), Biochem. J., 113, 693-696.
[Duckworth 1969b] Duckworth, M.; Turvey, J.R. The action of a bacterial agarase on agarose, porphyran and alkali-treated porphyran (1969), Biochem. J., 113, 687-692.
[Duckworth 1969c] Duckworth, M.; Turvey, J.R. An extracellular agarase from a Cytophaga species (1969), Biochem. J., 113, 139-142.
[Turvey 1967] Turvey, J.R.; Christison, J. The hydrolysis of algal galactans by enzymes from a Cytophaga species (1967), Biochem. J., 105, 311-316.
[Ha 1997] Ha, J.C.; Kim, G.T.; Kim, S.K.; Oh, J.H.; Kong, I.S. beta-Agarase from Pseudomonas sp. W7: purification and recombinant enzyme from Escherichia coli and the effects of salt on its activity (1997), Biotechnol. Appl. Biochem., 26, 1-6.
[Sugano 1993] Sugano, Y.; Terada, I.; Arita, M.; Noma, M.; Matsumoto, T. Purification and characterization of a new agarase from a marine bacterium, Vibrio sp. strain JT0107 (1993), Appl. Environ. Microbiol., 59, 1549-1554.
[Suzuki 2003] Suzuki, H.; Sawai, Y.; Suzuki, T.; Kawai, K. Purification and characterization of an extracellular beta-agarase from Bacillus sp. MK03 (2003), J. Biosci. Bioeng., 95, 328-334.
[Li 2007] Li, J.; Han, F.; Lu, X.; Fu, X.; Ma, C.; Chu, Y.; Yu, W. A simple method of preparing diverse neoagaro-oligosaccharides with beta-agarase (2007), Carbohydr. Res., 342, 1030-1033.
[Zhang 2007b] Zhang, L.; Lu, X.; Han, F.; Ma, C.; Yu, W. Purification and refolding of a novel beta-agarase from inclusion body of E. coli (2007), J. Ocean Univ. China, 6, 80-84.
[Lakshmikanth 2006] Lakshmikanth, M.; Manohar, S.; Souche, Y.; Lalitha, J. Extracellular beta-agarase LSL-1 producing neoagarobiose from a newly isolated agar-liquefying soil bacterium, Acinetobacter sp., AG LSL-1 (2006), World J. Microbiol. Biotechnol., 22, 1087-1094.
[Kazlowski 2008] Kazlowski, B.; Pan, C.L.; Ko, Y.T. Separation and quantification of neoagaro- and agaro-oligosaccharide products generated from agarose digestion by beta-agarase and HCl in liquid chromatography systems (2008), Carbohydr. Res., 343, 2443-2450.
[Hu 2009] Hu, Z.; Lin, B.K.; Xu, Y.; Zhong, M.Q.; Liu, G.M. Production and purification of agarase from a marine agarolytic bacterium Agarivorans sp. HZ105 (2009), J. Appl. Microbiol., 106, 181-190.
[Oh 2010] Oh, C.; Nikapitiya, C.; Lee, Y.; Whang, I.; Kim, S.J.; Kang, D.H.; Lee, J. Cloning, purification and biochemical characterization of beta agarase from the marine bacterium Pseudoalteromonas sp. AG4 (2010), J. Ind. Microbiol. Biotechnol., 37, 483-494.
[Long 2010] Long, M.; Yu, Z.; Xu, X. A novel beta-agarase with high pH stability from marine Agarivorans sp. LQ48 (2010), Mar. Biotechnol., 12, 62-69.
[Fu 2010] Fu, X.T.; Kim, S.M. Agarase: review of major sources, categories, purification method, enzyme characteristics and applications (2010), Mar. drugs, 8, 200-218.
[Ren 2010] Ren, A.; Xia, Z.X.; Yu, W.; Zhou, J. Expression, crystallization and preliminary X-ray analysis of an anomeric inverting agarase from Pseudoalteromonas sp. CY24 (2010), Acta Crystallogr. Sect. F, 66, 1635-1639.
[Yang 2011] Yang, J.I.; Chen, L.C.; Shih, Y.Y.; Hsieh, C.; Chen, C.Y.; Chen, W.M.; Chen, C.C. Cloning and characterization of beta-agarase AgaYT from Flammeovirga yaeyamensis strain YT (2011), J. Biosci. Bioeng., 112, 225-232.
[Oh 2011] Oh, Y.H.; Jung, C.; Lee, J. Isolation and characterization of a novel agarase-producing Pseudoalteromonas spp. bacterium from the guts of spiny turban shells (2011), J. Microbiol. Biotechnol., 21, 818-821.
[Minegishi 2013] Minegishi, H.; Shimane, Y.; Echigo, A.; Ohta, Y.; Hatada, Y.; Kamekura, M.; Maruyama, T.; Usami, R. Thermophilic and halophilic beta-agarase from a halophilic archaeon Halococcus sp. 197A (2013), Extremophiles, 17, 931-939.
[Li 2015] Li, J.; Hu, Q.; Li, Y.; Xu, Y. Purification and characterization of cold-adapted beta-agarase from an antarctic psychrophilic strain (2015), Braz. J. Microbiol., 46, 683-690 .
[Li 2018] Li, R.K.; Chen, Z.; Ying, X.J.; Ng, T.B.; Ye, X.Y. A novel GH16 beta-agarase isolated from a marine bacterium, Microbulbifer sp. BN3 and its characterization and high-level expression in Pichia pastoris (2018), Int. J. Biol. Macromol., 119, 1164-1170 .